Ortholog: MFS transporter, MCT family, aspergillic acid transporter
KEGG ortholog K23630
Symbol: ASAE

Functional classification
  KEGG Orthology (KO) > Brite Hierarchies > Protein families: signaling and cellular processes > Transporters
  Transporters > Major facilitator superfamily (MFS) > Organic acid transporters > Monocarboxylate transporter (MCT) family

Cross-references
  COG: COG2814
  TC: 2.A.1.13

References
  Lebar MD et al. Identification and functional analysis of the aspergillic acid gene cluster in Aspergillus flavus. Fungal Genet Biol 116:14-23 (2018) doi:10.1016/j.fgb.2018.04.009
